Published model iRS1563: Zeatin biosynthesis
Organism: Zea mays
7 reactions and 12 genes.
The model file names no subsystems; reactions are grouped by the subsystem or pathway that their identifiers have in BiGG, VMH, KEGG or MetaCyc, so a group may be only a fragment of its pathway.

reaction | equation | compartment | EC | gene rule | PMID
2-Isopentenyl-diphosphate:ATP delta2-isopentenyltransferase | ATP + Dimethylallyl diphosphate -> Diphosphate + Isopentenyladenosine-5'-triphosphate | cytoplasm | - | (LOC100383438 and LOC103641531) or LOC100279491 | -
R08053 | Oxygen + Reduced flavoprotein + Isopentenyladenosine-5'-triphosphate -> H2O + Oxidized flavoprotein + trans-Zeatin riboside triphosphate | cytoplasm | - | GRMZM2G005107 and LOC103504713 | -
2-Isopentenyl-diphosphate:ADP delta2-isopentenyltransferase | ADP + Dimethylallyl diphosphate -> Diphosphate + Isopentenyladenosine-5'-diphosphate | cytoplasm | - | LOC100217258 or LOC100283276 or LOC100283950 | -
R08054 | Oxygen + Reduced flavoprotein + Isopentenyladenosine-5'-diphosphate -> H2O + Oxidized flavoprotein + trans-Zeatin riboside diphosphate | cytoplasm | - | LOC100272448 | -
R08055 | Oxygen + Reduced flavoprotein + N6-(delta2-Isopentenyl)-adenosine 5'-monophosphate -> H2O + Oxidized flavoprotein + trans-Zeatin riboside monophosphate | cytoplasm | - | LOC100280714 | -
rxn07864 | UDP-glucose + Zeatin -> UDP + H+ + trans-Zeatin-7-beta-D-glucoside | cytoplasm | - | LOC103650303 | -
rxn07865 | UDP-glucose + Dihydrozeatin -> UDP + H+ + Dihydrozeatin-O-glucoside | cytoplasm | - | GRMZM2G033926 | -